Mir1192 (MGI:MGI:3783365)
Organism: Mus musculus
Type: Gene Ontology causal activity model

Annotated activities:
- Mir1192 acts causally upstream of or within cellular response to mechanical stimulus [PMID 25959411]